RHEA:14045: carboxyvinyl-carboxyphosphonate phosphorylmutase

Enzyme classification: EC 2.7.8.23, carboxyvinyl-carboxyphosphonate phosphorylmutase
Equation: 1-carboxyvinyl carboxyphosphonate + H(+) = 3-(hydrohydroxyphosphoryl)pyruvate + CO2
Left side:
- 1-carboxyvinyl carboxyphosphonate [1-carboxylatovinyl carboxylatophosphonate(3−)]: CHEBI:57999; formula C4H2O7P, charge -3; SMILES C=C(OP(=O)([O-])C(=O)[O-])C(=O)[O-]
- H(+) [hydron]: CHEBI:15378; formula H, charge 1; SMILES [H+]
Right side:
- 3-(hydrohydroxyphosphoryl)pyruvate [3-[hydroxy(oxido)phosphoranyl]pyruvate(2−)]: CHEBI:58348; formula C3H3O5P, charge -2; SMILES O=C([O-])C(=O)C[PH](=O)[O-]
- CO2 [carbon dioxide]: CHEBI:16526; formula CO2, charge 0; SMILES O=C=O
Reaction SMILES (left to right): C=C(OP(=O)([O-])C(=O)[O-])C(=O)[O-].[H+]>>[H]P(=O)([O-])CC(=O)C(=O)[O-].O=C=O
Status: approved, chemically balanced.
Gene Ontology function: GO:0008807 carboxyvinyl-carboxyphosphonate phosphorylmutase activity
Cross-references: MetaCyc 2.7.8.23-RXN; KEGG R05165

Enzymes curated in Swiss-Prot (2 proteins, 2 organisms):
- Arabidopsis thaliana (Mouse-ear cress): At1g77060, Carboxyvinyl-carboxyphosphonate phosphorylmutase, chloroplastic (O49290)
- Streptomyces hygroscopicus: bcpA, Carboxyvinyl-carboxyphosphonate phosphorylmutase (P11435)

Literature: PMID:2160937, PMID:1330557
